CDC5L: pathway-derived functional interactions
Reactome functional interaction network. Organism: Homo sapiens.

CDC5L acts on [catalysis, same complex, shared input] C9ORF78, CACTIN, CASC3, CWC25, CWF19L2, DDX41, DHX35, DHX38, DHX8, FAM32A, FAM50A, GCFC2, GPATCH1, LENG1, MAGOH, MAGOHB, NKAP, NSRP1, PPIG, PPIL4, PPWD1, PRKRIP1, PRPF18, RBM8A, SDE2, SLU7, STEEP1, SYF2, TFIP11, UPF3B, WDR70, YJU2.
CDC5L acts on and is acted on by [catalysis, same complex, shared input] DHX15.
CDC5L is acted on by [catalysis, same complex, shared input] ACIN1, ALYREF, BUD13, CDC40, CHERP, DDX23, DDX39B, DDX42, DDX46, DDX5, DHX9, EFTUD2, FUS, GTF2F1, GTF2F2, HNRNPA1, HNRNPA2B1, HNRNPA3, HNRNPC, HNRNPD, HNRNPF, HNRNPH1, HNRNPH2, HNRNPK, HNRNPL, HNRNPM, HNRNPR, HNRNPU, MFAP1, MTREX, NCBP1, NCBP2, PCBP1, PCBP2, PHF5A, PNN, POLR2A, POLR2B, POLR2C, POLR2D, POLR2E, POLR2F, POLR2G, POLR2H, POLR2I, POLR2J, POLR2K, POLR2L, PQBP1, PRPF6, PRPF8, PTBP1, PUF60, RBM10, RBM17, RBMX, RBMX2, RNPS1, SAP18, SF3A1, SF3A2, SF3A3, SF3B1, SF3B2, SF3B3, SF3B4, SF3B5, SF3B6, SMNDC1, SNIP1, SNRNP200, SNRNP40, SNRPA1, SNRPB, SNRPB2, SNRPD1, SNRPD2, SNRPD3, SNRPE, SNRPF, SNRPG, SNRPN, SRRM1, SRRM2, SRRT, SRSF1, SRSF10, SRSF11, SRSF12, SRSF2, SRSF3, SRSF4, SRSF5, SRSF6, SRSF7, SRSF8, SRSF9, TRA2B, TXNL4A, U2AF1, U2AF1L4, U2AF2, U2SURP, WBP11, YBX1.
CDC5L is acted on by [catalysis, shared input] IK, PRPF38A, SMU1, TCERG1, UBL5, WBP4, ZMAT2.
CDC5L is acted on by [expression control] BRCA1, ETS1, JUND, NRF1.
CDC5L is functionally linked, without direction, to [same complex, shared input] AQR, BUD31, CCDC12, CRNKL1, CWC22, CWC27, DHX16, EIF4A3, GPKOW, ISY1, PPIE, PPIL1, PPIL2, PPIL3, PRCC, RBM22, RNF113A, SNW1, XAB2, ZNF830.
CDC5L is functionally linked, without direction, to [same complex] BCAS2, CCAR1, CD2BP2, CLP1, CPSF1, CPSF2, CPSF3, CPSF4, CPSF6, CPSF7, CSTF1, CSTF2, CSTF2T, CSTF3, CTNNBL1, CWC15, DNAJC8, ELAVL1, ELAVL2, FIP1L1, HNRNPA0, HNRNPUL1, HSPA8, NUDT21, PABPN1, PAPOLA, PCF11, PLRG1, PRPF19, RBM5, SUGP1, SYMPK, WDR33.